BAX
Type: protein
Organism: Homo sapiens
Identifier: Q07812
Protein name: Apoptosis regulator BAX

Curated causal relations that act on it:
AIFM1 (Apoptosis-inducing factor 1, mitochondrial) up-regulates BAX (indirect).
  Evidence (PMID 21210296; Homo sapiens): Permeabilization of the outer mitochondrial membrane allows the leakage of at least five apoptotic mediators from the mitochondrial intermembrane space, such as cyt c, (diablo/diablo), htra2/omi, apoptosis-inducing factors (aif), and endonuclease g. Such modifications result in their activation and translocation to outer mitochondrial membrane (omm) which helps it to interact with multidomain pro-apototic members, bax/baklike proteins, leading to their oligomerization and formation of pore.

ENDOG (Endonuclease G, mitochondrial) up-regulates BAX (indirect).
  Evidence (PMID 21210296; Homo sapiens): Permeabilization of the outer mitochondrial membrane allows the leakage of at least five apoptotic mediators from the mitochondrial intermembrane space, such as cyt c, (diablo/diablo), htra2/omi, apoptosis-inducing factors (aif), and endonuclease g. Such modifications result in their activation and translocation to outer mitochondrial membrane (omm) which helps it to interact with multidomain pro-apototic members, bax/baklike proteins, leading to their oligomerization and formation of pore.

JNK (protein family: MAPK8, MAPK9, MAPK10) up-regulates BAX (indirect).
  Evidence (PMID 15071501; Homo sapiens; inferred from 70% family members): Demonstrate that jnk-mediated phosphorylation of 14-3-3 induces the release of bax from 14-3-3 and triggers its translocation to the mitochondria; these results strongly indicate that jnk regulates the activity of bax by phosphorylating 14-3-3 proteins.

MAPK10 (Mitogen-activated protein kinase 10) up-regulates BAX (indirect).
  Evidence (PMID 15071501; Homo sapiens): Demonstrate that jnk-mediated phosphorylation of 14-3-3 induces the release of bax from 14-3-3 and triggers its translocation to the mitochondria; these results strongly indicate that jnk regulates the activity of bax by phosphorylating 14-3-3 proteins.

MAPK8 (Mitogen-activated protein kinase 8) up-regulates BAX (indirect).
  Evidence (PMID 15071501; Homo sapiens; JNK-mediated phosphorylation of 14-3-3 at Ser184 reduces its affinity for Bax.): We demonstrate that jnk-mediated phosphorylation of 14-3-3 induces the release of bax from 14-3-3 and triggers its translocation to the mitochondria here we demonstrate that activated jnk promotes bax translocation to mitochondria through phosphorylation of 14-3-3, a cytoplasmic anchor of bax. Phosphorylation of 14-3-3 led to dissociation of bax from this protein.

MAPK9 (Mitogen-activated protein kinase 9) up-regulates BAX (indirect).
  Evidence (PMID 15071501; Homo sapiens; JNK-mediated phosphorylation of 14-3-3 at Ser184 reduces its affinity for Bax.): Demonstrate that jnk-mediated phosphorylation of 14-3-3 induces the release of bax from 14-3-3 and triggers its translocation to the mitochondria;these results strongly indicate that jnk regulates the activity of bax by phosphorylating 14-3-3 proteins.

NPTX1 (Neuronal pentraxin-1) up-regulates the quantity of BAX (indirect).
  Evidence (PMID 31113871; Homo sapiens, MHCC-97 cell, SMMC-7721 cell): We found that the protein levels of BCL2-associated agonist of cell death (BAD) and BCL2-associated X protein (BAX) were increased in NPTX1-overexpressing SMMC-7721 and MHCC-97h cells relative to control cells. In contrast, decreased levels of myeloid cell leukemia sequence 1 (Mcl-1) and B-cell lymphoma-2 (Bcl-2) were found in NPTX1-overexpressing SMMC-7721 and MHCC-97h cells relative to control

BAX (Apoptosis regulator BAX) up-regulates the activity of BAX by binding.
  Evidence (PMID 10629050; Homo sapiens; Following Bid-induced conformational change): Following bid-induced conformational change, bax oligomerizes and inserts tightly within the outer mitochondrial membrane. The integration of bax in the outer mitochondrial membrane is followed by cytochrome crelease

BBC3 (Bcl-2-binding component 3, isoforms 1/2) up-regulates BAX by binding.
  Evidence (PMID 1557433; Homo sapiens): The first Helix of bax plays a necessary role in its ligand-induced activation by the bh3-only proteins bid and puma

BCL2L11 (Bcl-2-like protein 11) up-regulates the activity of BAX by binding.
  Evidence (PMID 22492984; Homo sapiens): Bim, and puma bind with high affinity to all pro-survival proteins
  Evidence (PMID 11997495; Homo sapiens, HEK-293 cell): We have shown that the interaction of the bims and bimad isoforms with bax leads to a conformational change in this protein analogous to that triggered by the bh3-only protein bid.We find short peptides representing the alpha-helical bh3 domains of bid or bim are capable of inducing oligomerization of bak and bax to release cytochrome.
  Evidence (PMID 17289999; Homo sapiens): Contrary to the direct-activation model, we show that Bax and Bak can mediate apoptosis without discernable association with the putative BH3-only activators (Bim, Bid, and Puma), even in cells with no Bim or Bid and reduced Puma. Our results indicate that BH3-only proteins induce apoptosis at least primarily by engaging the multiple pro-survival relatives guarding Bax and Bak
  Evidence (PMID 12242151; Mus musculus): We find short peptides representing the alpha-helical BH3 domains of BID or BIM are capable of inducing oligomerization of BAK and BAX to release cytochrome c.

BID (BH3-interacting domain death agonist) up-regulates BAX by binding.
  Evidence (PMID 10629050; Homo sapiens): Bid, a bh3-domain-only protein which interacts with bax, was able to trigger a conformational change in bax.
  Evidence (PMID 12242151; Homo sapiens): We find short peptides representing the alpha-helical bh3 domains of bid or bim are capable of inducing oligomerization of bak and bax to release cytochrome cthe first alfa helix of bax plays a necessary role in its ligand-induced activation by the bh3-only proteins bid and puma
  Evidence (PMID 17289999; Homo sapiens): We find short peptides representing the alpha-helical bh3 domains of bid or bim are capable of inducing oligomerization of bak and bax to release cytochrome cthe first alfa helix of bax plays a necessary role in its ligand-induced activation by the bh3-only proteins bid and puma
  Evidence (PMID 15574335; Homo sapiens): We find short peptides representing the alpha-helical bh3 domains of bid or bim are capable of inducing oligomerization of bak and bax to release cytochrome cthe first alfa helix of bax plays a necessary role in its ligand-induced activation by the bh3-only proteins bid and puma

SH3GLB1 (Endophilin-B1) up-regulates BAX by binding.
  Evidence (PMID 16227588; Homo sapiens, HeLa cell): Here, we provide evidence that bif-1 plays a regulatory role in apoptotic activation of not only bax but also bak and appears to be involved in suppression of tumorigenesis. while bif-1 did not directly interact with bak, it heterodimerized with bax on mitochondria in intact cells, and this interaction was enhanced by apoptosis induction and preceded the bax conformational change.

TP53 (Cellular tumor antigen p53) up-regulates BAX by binding.
  Evidence (PMID 14963330; Homo sapiens): Tp53 directly activated the proapoptotic bcl-2 protein bax in the absence of other proteins to permeabilize mitochondria and engage the apoptotic program
  Evidence (PMID 16151013; Homo sapiens; Cytosolic p53): P53 also accumulates in the cytoplasm where it directly activates bax to promote mitochondrial outer membrane permeabilization.

TP53 (Cellular tumor antigen p53) up-regulates the activity of BAX by binding.
  Evidence (PMID 14963330; Homo sapiens): Tp53 directly activated the proapoptotic bcl-2 protein bax in the absence of other proteins to permeabilize mitochondria and engage the apoptotic program

USP24 (Ubiquitin carboxyl-terminal hydrolase 24) stabilizes BAX by deubiquitination.
  Evidence (PMID 27991932; Homo sapiens, A-549 cell): In this study, several cancer-related proteins (Bax, p300, E2F4 and securin) have been proven to be substrates of ubiquitin-specific peptidase 24 (USP24), and relevance has been shown between USP24 and its substrates in samples from clinical lung cancer patients.  Knockdown of USP24 decreases Bax and p300 levels

GSK3B (Glycogen synthase kinase-3 beta) up-regulates BAX by phosphorylation at Ser163 (GGWDGLLsYFGTPTW).
  Evidence (PMID 15525785; Homo sapiens, neuron): Glycogen synthase kinase-3beta phosphorylates bax and promotes its mitochondrial localization during neuronal apoptosis. Gsk-3beta directly phosphorylated bax(alpha) on ser163

BBC3 (Bcl-2-binding component 3, isoforms 1/2) up-regulates BAX by relocalization.
  Evidence (PMID 19439449; Homo sapiens, lung cancer cell): Puma promotes bax translocation by both by directly interacting with bax and by competitive binding to bcl-x(l) in uv-induced apoptosis.

NPTX1 (Neuronal pentraxin-1) up-regulates the activity of BAX by relocalization.
  Evidence (PMID 23069675; Mus musculus): Immunofluorescence staining and subcellular fractionation analyses revealed increased mitochondrial translocation of Bad and Bax proteins from cytoplasm following OGD (4 h) and simultaneously increased release of Cyt C from mitochondria followed by activation of caspase-3. NP1 protein was immunoprecipitated with Bad and Bax proteins; OGD caused increased interactions of NP1 with Bad and Bax, thereby, facilitating their mitochondrial translocation and dissipation of mitochondrial membrane potential

PYCARD (Apoptosis-associated speck-like protein containing a CARD) up-regulates BAX by relocalization.
  Evidence (PMID 16964285; Homo sapiens): Asc directly induces bax-mediated apoptosis. Asc induces the translocation of bax to the mitochondria, bax-dependent cycs release from the mitochondria and casp9 activation.

RERE (Arginine-glutamic acid dipeptide repeats protein) up-regulates the activity of BAX by relocalization.
  Evidence (PMID 11331249; Homo sapiens, neuroblastoma cell line): We detected RERE protein mainly in the nucleus, where it colocalizes with the promyelocytic leukemia protein in promyelocytic leukemia oncogenic domains (PODs). Overexpression of RERE recruits a fraction of the proapoptotic protein BAX to PODS: This observation correlates with RERE-induced apoptosis, which occurs in a caspase-dependent manner.

ING1 (Inhibitor of growth protein 1) increases the expression of BAX by transcriptional regulation (indirect).
  Evidence (PMID 15662138; Homo sapiens, U2-OS cell): Ectopic expression of p33ING1b could obviously upregulate p53, p21WAF1 and bax protein levels and activate caspase-3 in taxol-treated U2OS cells. Taken together, our data demonstrate that p33ING1b enhances taxol-induced apoptosis through p53-dependent pathway in human osteosarcoma cells.

MYCT1 (Myc target protein 1) increases the expression of BAX by transcriptional regulation (indirect).
  Evidence (PMID 30283340; Homo sapiens): MYCT1 overexpression significantly inhibited cell proliferation, arrested cell cycle at G0/G1 phase, and downregulated the expression of cyclins D and E. Moreover, MYCT1 overexpression triggered apoptosis in AML cells, which was accompanied by enhanced cleavage of caspase-3 and -9, upregulated expression of B-cell lymphoma 2 (Bcl-2)-associated X protein (Bax), and downregulated Bcl-2.

NR4A3 (Nuclear receptor subfamily 4 group A member 3) increases the expression of BAX by transcriptional regulation.
  Evidence (PMID 30455429; Homo sapiens): Over-expression of NR4A3 attenuated proliferation of cancer cells and promoted apoptosis by augmenting the expression of pro-apoptotic genes, PUMA and Bax.

TP53 (Cellular tumor antigen p53) increases the expression of BAX by transcriptional regulation.
  Evidence (PMID 7834749; Homo sapiens; Nuclear p53): Bax is a p53 primary-response gene, presumably involved in a p53-regulated pathway for induction of apoptosis
  Evidence (PMID 9122197; Homo sapiens): P53 can transcriptionally activate bax, a bcl-2 family member that promotes apoptosis

WWTR1 (WW domain-containing transcription regulator protein 1) increases the expression of BAX by transcriptional regulation (indirect).
  Evidence (PMID 22470139; Homo sapiens, colorectal cancer cell): Efficient knockdown of WWTR1, demonstrated by quantitative real-time PCR, led to upregulation of ASNS and downregulation of SMAD3, LTBR, BAX and BAK1 in WWTR1 knockdown cells, suggesting that these genes may be involved in the repression of cell proliferation.

BCL2 (Apoptosis regulator Bcl-2) down-regulates the activity of BAX by binding.
  Evidence (PMID 8183370; Homo sapiens, B-lymphocyte, lymphoma cell): Bcl-2 has the unique oncogenic role of extending cell survival by inhibiting a variety of apoptotic deaths. Bcl-2 exerts its action through heterodimerization with bax.

BCL2L1 (Bcl-2-like protein 1) down-regulates BAX by binding.
  Evidence (PMID 9670005; Homo sapiens): The presence of an anti-apoptotic molecule such as bcl-2 or bcl-xl can inhibit the activation of bax following a death signal.

BCL2L2 (Bcl-2-like protein 2) down-regulates BAX by binding.
  Evidence (PMID 17452531; Homo sapiens): Bcl-w may protect largely via its ability to associate with bax because it could efficiently protect xem from tbid and bid, bad, hrk, and bmf bh3 peptides

MCL1 (Induced myeloid leukemia cell differentiation protein Mcl-1) down-regulates BAX by binding.
  Evidence (PMID 17289999; Homo sapiens): Which of the multiple pro-survival proteins that can bind Bax (fig. S15A) can functionally restrain it? Mcl-1 must, because neutralizing Mcl-1 by enforced Noxa expression rendered MEFs containing only Bax (Bak KO cells) sensitive to the Bad BH3 mimetic ABT-737 (Fig. 4A), which inactivates Bcl-2, Bcl-xL, and Bcl-w

PPM1D (Protein phosphatase 1D) down-regulates the activity of BAX by dephosphorylation.
  Evidence (PMID 23907458; Homo sapiens): 34 In this study, a novel function of Wip1 was identified, that is, its ability to dephosphorylate directly and thus inactivate apoptotic BAX protein in response to gamma irradiation. To ascertain whether Wip1 dephosphorylates BAX, recombinant Wip1 was incubated with previously reported BAX-derived phosphopeptides containing Ser87, Ser163, Thr167, and Ser184 in an in vitro phosphatase assay. xref , xref Peptides containing phospho-Thr180 from p38 MAPK and phospho-Thr31 from UNG2 were used as a positive and negative control, respectively. xref As shown in xref , purified Wip1 did not dephosphorylate the four BAX-derived phosphopeptides.

AKT (protein family: AKT1, AKT2, AKT3) down-regulates the activity of BAX by phosphorylation at Ser184 (VAGVLTAsLTIWKKM).
  Evidence (PMID 14766748; Homo sapiens, polymorphonuclear neutrophil): Phosphorylation of Bax Ser184 by Akt regulates its activity and apoptosis in neutrophilsWe suggest that Bax is regulated by phosphorylation of Ser(184) in an Akt-dependent manner and that phosphorylation inhibits Bax effects on the mitochondria by maintaining the protein in the cytoplasm, heterodimerized with antiapoptotic Bcl-2 family members

AKT1 (RAC-alpha serine/threonine-protein kinase) down-regulates the activity of BAX by phosphorylation at Ser184 (VAGVLTAsLTIWKKM).
  Evidence (PMID 14766748; Homo sapiens, polymorphonuclear neutrophil): Phosphorylation of Bax Ser184 by Akt regulates its activity and apoptosis in neutrophilsWe suggest that Bax is regulated by phosphorylation of Ser(184) in an Akt-dependent manner and that phosphorylation inhibits Bax effects on the mitochondria by maintaining the protein in the cytoplasm, heterodimerized with antiapoptotic Bcl-2 family members

PRKCZ (Protein kinase C zeta type) down-regulates the activity of BAX by phosphorylation at Ser184 (VAGVLTAsLTIWKKM).
  Evidence (PMID 17525161; Homo sapiens): Protein kinase czeta abrogates the proapoptotic function of bax through phosphorylation. Overexpression of wild type or the constitutively active a119d but not the dominant negative k281w pkczeta mutant results in bax phosphorylation at serine 184.

AATF (Protein AATF) down-regulates the quantity of BAX by transcriptional regulation.
  Evidence (PMID 22909821; Homo sapiens): We identify the transcriptional regulator apoptosis-antagonizing transcription factor (AATF)/Che-1 as a critical regulator of the cellular outcome of the p53 response. Upon genotoxic stress, AATF is phosphorylated by the checkpoint kinase MK2. Phosphorylation results in the release of AATF from cytoplasmic MRLC3 and subsequent nuclear translocation where AATF binds to the PUMA, BAX and BAK promoter regions to repress p53-driven expression of these pro-apoptotic genes.

ETS1 (Protein C-ets-1) represses the expression of BAX by transcriptional regulation (indirect).
  Evidence (PMID 17213822; Homo sapiens, HEK-293T cell): Our results suggest that the interaction between ETS1 and GFI1 facilitates their binding to specific sites on the Bax promoter and represses Bax expression in vivo.

GFI1 (Zinc finger protein Gfi-1) represses the expression of BAX by transcriptional regulation (indirect).
  Evidence (PMID 17213822; Homo sapiens, HEK-293T cell): Our results suggest that the interaction between ETS1 and GFI1 facilitates their binding to specific sites on the Bax promoter and represses Bax expression in vivo.

PRKN (E3 ubiquitin-protein ligase parkin) destabilizes BAX by ubiquitination at Lys128 (VLKALCTkVPELIRT).
  Evidence (PMID 28760928; Homo sapiens): The E3 ligase parkin, which is known to trigger mitochondria specific autophagy, ubiquitylates BAX K128 and targets the pro apoptotic BCL-2 protein for proteasomal degradation.